Organism: Homo sapiens

Ligands in cell-cell communication lists:
ADP: listed by MetaLinksDB; metabolite inhibition; score 900
Adenosine triphosphate: listed by MetaLinksDB; metabolite inhibition; score 900
Chloride ion: listed by MetaLinksDB; metabolite binding; score 800
Polyethylene glycol: listed by MetaLinksDB; metabolite binding; score 563
Sulfate: listed by MetaLinksDB; metabolite binding; score 800

Receptor: NLRP4
Protein name: NACHT, LRR and PYD domains-containing protein 4